Ecoli-GEM: Transport, Outer Membrane Porin (part 1 of 2)
Organism: Escherichia coli str. K-12 substr. MG1655
275 reactions and 8 genes.

- (R)-Propane-1,2-diol [extracellular space] <=> (R)-Propane-1,2-diol [periplasm]. (R)-Propane-1,2-diol transport via diffusion (extracellular to periplasm), encoded by phoE [b0241] or ompF [b0929] or ompN [b1377] or ompC [b2215].
- (S)-Propane-1,2-diol [extracellular space] <=> (S)-Propane-1,2-diol [periplasm]. (S)-Propane-1,2-diol transport via diffusion (extracellular to periplasm), encoded by phoE [b0241] or ompF [b0929] or ompN [b1377] or ompC [b2215].
- 2',3'-Cyclic AMP [extracellular space] <=> 2',3'-Cyclic AMP [periplasm]. 23cAMP transport via diffusion (extracellular to periplasm), encoded by phoE [b0241] or ompF [b0929] or ompN [b1377] or ompC [b2215].
- 2',3'-Cyclic CMP [extracellular space] <=> 2',3'-Cyclic CMP [periplasm]. 23cCMP transport via diffusion (extracellular to periplasm), encoded by phoE [b0241] or ompF [b0929] or ompN [b1377] or ompC [b2215].
- 2',3'-Cyclic GMP [extracellular space] <=> 2',3'-Cyclic GMP [periplasm]. 23cGMP transport via diffusion (extracellular to periplasm), encoded by phoE [b0241] or ompF [b0929] or ompN [b1377] or ompC [b2215].
- 2',3'-Cyclic UMP [extracellular space] <=> 2',3'-Cyclic UMP [periplasm]. 23cUMP transport via diffusion (extracellular to periplasm), encoded by phoE [b0241] or ompF [b0929] or ompN [b1377] or ompC [b2215].
- 2,3-diaminopropionate [extracellular space] <=> 2,3-diaminopropionate [periplasm]. 2,3-diaminopropionate transport via diffusion, encoded by phoE [b0241] or ompF [b0929] or ompN [b1377] or ompC [b2215].
- Meso-2,6-Diaminoheptanedioate [extracellular space] <=> Meso-2,6-Diaminoheptanedioate [periplasm]. Meso-2,6-Diaminoheptanedioate transport via diffusion (extracellular to periplasm), encoded by phoE [b0241] or ompF [b0929] or ompN [b1377] or ompC [b2215].
- 3,4-Dihydroxyphenylacetaldehyde [extracellular space] <=> 3,4-Dihydroxyphenylacetaldehyde [periplasm]. Dihydroxyphenylacetaldehyde transport via diffusion (extracellular to periplasm), encoded by phoE [b0241] or ompF [b0929] or ompN [b1377] or ompC [b2215].
- 3 AMP [extracellular space] <=> 3 AMP [periplasm]. 3AMP transport via diffusion (extracellular to periplasm), encoded by phoE [b0241] or ompF [b0929] or ompN [b1377] or ompC [b2215].
- 3 CMP [extracellular space] <=> 3 CMP [periplasm]. 3CMP transport via diffusion (extracellular to periplasm), encoded by phoE [b0241] or ompF [b0929] or ompN [b1377] or ompC [b2215].
- Guanosine 3 phosphate [extracellular space] <=> Guanosine 3 phosphate [periplasm]. 3GMP transport via diffusion (extracellular to periplasm), encoded by phoE [b0241] or ompF [b0929] or ompN [b1377] or ompC [b2215].
- 3-Hydroxypropanoate [extracellular space] <=> 3-Hydroxypropanoate [periplasm]. 3-hydroxypropionate transport via diffusion (extracellular to periplasm), encoded by ompN [b1377] or ompF [b0929] or ompC [b2215] or phoE [b0241].
- L-alanine-D-glutamate-meso-2,6-diaminoheptanedioate [extracellular space] <=> L-alanine-D-glutamate-meso-2,6-diaminoheptanedioate [periplasm]. LalaDgluMdap (tripeptide) transport via diffusion (extracellular to periplasm), encoded by phoE [b0241] or ompF [b0929] or ompN [b1377] or ompC [b2215].
- 3 UMP [extracellular space] <=> 3 UMP [periplasm]. 3UMP transport via diffusion (extracellular to periplasm), encoded by phoE [b0241] or ompF [b0929] or ompN [b1377] or ompC [b2215].
- 4-Hydroxyphenylacetaldehyde [extracellular space] <=> 4-Hydroxyphenylacetaldehyde [periplasm]. 4-hydroxyphenylacetaldehyde transport via diffusion (extracellular to periplasm), encoded by phoE [b0241] or ompF [b0929] or ompN [b1377] or ompC [b2215].
- L-alanine-D-glutamate-meso-2,6-diaminoheptanedioate-D-alanine [extracellular space] <=> L-alanine-D-glutamate-meso-2,6-diaminoheptanedioate-D-alanine [periplasm]. LalaDgluMdapDala (pentapeptide) transport via diffusion (extracellular to periplasm), encoded by phoE [b0241] or ompF [b0929] or ompN [b1377] or ompC [b2215].
- 5-Dehydro-D-gluconate [extracellular space] <=> 5-Dehydro-D-gluconate [periplasm]. 5-Dehydro-D-gluconate transport via diffusion (extracellular to periplasm), encoded by ompN [b1377] or phoE [b0241] or ompF [b0929] or ompC [b2215].
- 5-Methylthio-D-ribose [extracellular space] <=> 5-Methylthio-D-ribose [periplasm]. 5-Methylthio-D-ribose transport via proton diffusion (extracellular to periplasm), encoded by ompN [b1377] or ompF [b0929] or ompC [b2215] or phoE [b0241].
- 4-Aminobutanoate [extracellular space] <=> 4-Aminobutanoate [periplasm]. 4-aminobutyrate transport via diffusion (extracellular to periplasm), encoded by phoE [b0241] or ompF [b0929] or ompN [b1377] or ompC [b2215].
- Acetoacetate [extracellular space] <=> Acetoacetate [periplasm]. Acetoacetate transport via diffusion (extracellular to periplasm), encoded by phoE [b0241] or ompF [b0929] or ompN [b1377] or ompC [b2215].
- Acetaldehyde [extracellular space] <=> Acetaldehyde [periplasm]. Acetaldehyde transport via diffusion (extracellular to periplasm), encoded by phoE [b0241] or ompF [b0929] or ompN [b1377] or ompC [b2215].
- N-Acetyl-D-galactosamine 1-phosphate [extracellular space] <=> N-Acetyl-D-galactosamine 1-phosphate [periplasm]. N-acetyl-D-galactosamine 1-phosphate transport via diffusion (extracellular to periplasm), encoded by phoE [b0241] or ompF [b0929] or ompN [b1377] or ompC [b2215].
- N-Acetyl-D-galactosamine [extracellular space] <=> N-Acetyl-D-galactosamine [periplasm]. N-acetyl-D-galactosamine transport via diffusion (extracellular to periplasm), encoded by phoE [b0241] or ompF [b0929] or ompN [b1377] or ompC [b2215].
- N-Acetyl-D-glucosamine 1-phosphate [extracellular space] <=> N-Acetyl-D-glucosamine 1-phosphate [periplasm]. N-acetyl-D-glucosamine 1-phosphate transport via diffusion (extracellular to periplasm), encoded by phoE [b0241] or ompF [b0929] or ompN [b1377] or ompC [b2215].
- N-Acetyl-D-glucosamine [extracellular space] <=> N-Acetyl-D-glucosamine [periplasm]. N-Acetyl-D-glucosamine transport via diffusion (extracellular to periplasm), encoded by phoE [b0241] or ompF [b0929] or ompN [b1377] or ompC [b2215].
- N-Acetyl-D-mannosamine [extracellular space] <=> N-Acetyl-D-mannosamine [periplasm]. N-acetyl-D-mannosamine transport via diffusion (extracellular to periplasm), encoded by ompC [b2215] or phoE [b0241] or ompF [b0929] or ompN [b1377].
- N-Acetylmuramate [extracellular space] => N-Acetylmuramate [periplasm]. N-acetylmuramate transport via diffusion (extracellular to periplasm), encoded by phoE [b0241] or ompF [b0929] or ompN [b1377] or ompC [b2215].
- O-Acetyl-L-serine [extracellular space] <=> O-Acetyl-L-serine [periplasm]. O-Acetyl-L-serine transport via diffusion (extracellular to periplasm), encoded by ompN [b1377] or ompC [b2215] or phoE [b0241] or ompF [b0929].
- Acetate [extracellular space] <=> Acetate [periplasm]. Acetate transport via diffusion (extracellular to periplasm), encoded by phoE [b0241] or ompF [b0929] or ompN [b1377] or ompC [b2215].
- Adenine [extracellular space] <=> Adenine [periplasm]. Adenine transport via diffusion (extracellular to periplasm), encoded by phoE [b0241] or ompF [b0929] or ompN [b1377] or ompC [b2215].
- Agmatine [extracellular space] <=> Agmatine [periplasm]. Agmatine transport via diffusion (extracellular to periplasm), encoded by phoE [b0241] or ompF [b0929] or ompN [b1377] or ompC [b2215].
- 2-Oxoglutarate [extracellular space] <=> 2-Oxoglutarate [periplasm]. Alpha-ketoglutarate transport via diffusion (extracellular to periplasm), encoded by phoE [b0241] or ompF [b0929] or ompN [b1377] or ompC [b2215].
- D-Alanyl-D-alanine [extracellular space] <=> D-Alanyl-D-alanine [periplasm]. D-alanyl-D-alanine (DalaDala) transport via diffusion (extracellular to periplasm), encoded by phoE [b0241] or ompF [b0929] or ompN [b1377] or ompC [b2215].
- L-Alanine [extracellular space] <=> L-Alanine [periplasm]. L-alanine transport via diffusion (extracellular to periplasm), encoded by phoE [b0241] or ompN [b1377] or ompC [b2215] or ompF [b0929].
- Allantoin [extracellular space] <=> Allantoin [periplasm]. Allantoin transport via diffusion (extracellular to periplasm), encoded by phoE [b0241] or ompF [b0929] or ompN [b1377] or ompC [b2215].
- D-Allose [extracellular space] <=> D-Allose [periplasm]. Allose transport via diffusion (extracellular to periplasm), encoded by ompF [b0929] or phoE [b0241] or ompN [b1377] or ompC [b2215].
- AMP [extracellular space] <=> AMP [periplasm]. AMP transport via diffusion (extracellular to periplasm), encoded by ompC [b2215] or phoE [b0241] or ompF [b0929] or ompN [b1377].
- N-Acetyl-D-glucosamine(anhydrous)N-Acetylmuramic acid [extracellular space] <=> N-Acetyl-D-glucosamine(anhydrous)N-Acetylmuramic acid [periplasm]. GlcNAc-anhMurNAc transport via diffusion (extracellular to periplasm), encoded by phoE [b0241] or ompF [b0929] or ompN [b1377] or ompC [b2215].
- Arbutin [extracellular space] => Arbutin [periplasm]. Arbutin transport via diffusion (extracellular to periplasm), encoded by ompC [b2215] or ompF [b0929] or ompN [b1377] or phoE [b0241].
- L-Arabinose [extracellular space] <=> L-Arabinose [periplasm]. L-arabinose transport via diffusion (extracellular to periplasm), encoded by phoE [b0241] or ompF [b0929] or ompN [b1377] or ompC [b2215].
- L-Arginine [extracellular space] <=> L-Arginine [periplasm]. L-arginine transport via diffusion (extracellular to periplasm), encoded by phoE [b0241] or ompF [b0929] or ompN [b1377] or ompC [b2215].
- L-Ascorbate [extracellular space] <=> L-Ascorbate [periplasm]. L-ascorbate transport via diffusion (extracellular to periplasm), encoded by phoE [b0241] or ompF [b0929] or ompN [b1377] or ompC [b2215].
- L-Asparagine [extracellular space] <=> L-Asparagine [periplasm]. L-asparagine transport via diffusion (extracellular to periplasm), encoded by phoE [b0241] or ompF [b0929] or ompN [b1377] or ompC [b2215].
- Arsenite [extracellular space] <=> Arsenite [periplasm]. Arsenite transport via diffusion (extracellular to periplasm), encoded by phoE [b0241] or ompF [b0929] or ompN [b1377] or ompC [b2215].
- L-Aspartate [extracellular space] <=> L-Aspartate [periplasm]. L-aspartate transport via diffusion (extracellular to periplasm), encoded by phoE [b0241] or ompF [b0929] or ompN [b1377] or ompC [b2215].
- Beta-Alanine [extracellular space] <=> Beta-Alanine [periplasm]. Beta-alanine transport via diffusion (extracellular to periplasm), encoded by phoE [b0241] or ompF [b0929] or ompN [b1377] or ompC [b2215].
- Biotin [extracellular space] <=> Biotin [periplasm]. Biotin transport via diffusion (extracellular to periplasm), encoded by ompC [b2215] or ompN [b1377] or phoE [b0241] or ompF [b0929].
- Butanesulfonate [extracellular space] <=> Butanesulfonate [periplasm]. Butanesulfonate transport via diffusion (extracellular to periplasm), encoded by phoE [b0241] or ompF [b0929] or ompN [b1377] or ompC [b2215].
- Butyrate (n-C4:0) [extracellular space] <=> Butyrate (n-C4:0) [periplasm]. Butyrate transport via diffusion (extracellular to periplasm), encoded by phoE [b0241] or ompF [b0929] or ompN [b1377] or ompC [b2215].
- Calcium [extracellular space] <=> Calcium [periplasm]. Calcium (Ca+2) transport via diffusion (extracellular to periplasm) (EC 3.6.3.8), encoded by phoE [b0241] or ompF [b0929] or ompN [b1377] or ompC [b2215].
- Cadmium [extracellular space] <=> Cadmium [periplasm]. Cadmium (Cd+2) transport via diffusion (extracellular to periplasm), encoded by phoE [b0241] or ompF [b0929] or ompN [b1377] or ompC [b2215].
- Cys Gly [extracellular space] <=> Cys Gly [periplasm]. L-Cysteinylglycine transport via diffusion (extracellular to periplasm), encoded by phoE [b0241] or ompF [b0929] or ompN [b1377] or ompC [b2215].
- Choline [extracellular space] <=> Choline [periplasm]. Choline transport via diffusion (extracellular to periplasm), encoded by phoE [b0241] or ompF [b0929] or ompN [b1377] or ompC [b2215].
- N,N'-diacetylchitobiose [extracellular space] <=> N,N'-diacetylchitobiose [periplasm]. Chitobiose transport via diffusion (extracellular to periplasm), encoded by ompC [b2215] or ompF [b0929] or ompN [b1377] or phoE [b0241] or chiP [b0681].
- Citrate [extracellular space] <=> Citrate [periplasm]. Citrate transport via diffusion (extracellular to periplasm), encoded by phoE [b0241] or ompF [b0929] or ompN [b1377] or ompC [b2215].
- Chloride [extracellular space] <=> Chloride [periplasm]. Chloride (Cl-1) transport via diffusion (extracellular to periplasm), encoded by phoE [b0241] or ompF [b0929] or ompN [b1377] or ompC [b2215].
- CMP [extracellular space] <=> CMP [periplasm]. CMP transport via diffusion (extracellular to periplasm), encoded by phoE [b0241] or ompF [b0929] or ompN [b1377] or ompC [b2215].
- Chloramphenicol [extracellular space] <=> Chloramphenicol [periplasm]. Chloramphenicol transport via diffusion (extracellular to periplasm), encoded by ompC [b2215] or ompF [b0929] or ompN [b1377] or phoE [b0241].
- CO2 [extracellular space] <=> CO2 [periplasm]. CO2 transport via diffusion (extracellular to periplasm), encoded by phoE [b0241] or ompF [b0929] or ompN [b1377] or ompC [b2215].
- Co2+ [extracellular space] <=> Co2+ [periplasm]. Cobalt (Co+2) transport via diffusion (extracellular to periplasm), encoded by phoE [b0241] or ompF [b0929] or ompN [b1377] or ompC [b2215].
- D-Carnitine [extracellular space] <=> D-Carnitine [periplasm]. D-carnitine transport via diffusion (extracellular to periplasm), encoded by ompN [b1377] or ompC [b2215] or phoE [b0241] or ompF [b0929].
- L-Carnitine [extracellular space] <=> L-Carnitine [periplasm]. L-carnitine transport via diffusion (extracellular to periplasm), encoded by phoE [b0241] or ompF [b0929] or ompN [b1377] or ompC [b2215].
- Cytosine [extracellular space] <=> Cytosine [periplasm]. Cytosine transport via diffusion (extracellular to periplasm), encoded by phoE [b0241] or ompF [b0929] or ompN [b1377] or ompC [b2215].
- Copper [extracellular space] <=> Copper [periplasm]. Copper (Cu+2) transport via diffusion (extracellular to periplasm), encoded by ompN [b1377] or ompC [b2215] or phoE [b0241] or ompF [b0929].
- Cu+ [extracellular space] <=> Cu+ [periplasm]. Copper (Cu+1) transport via diffusion (extracellular to periplasm), encoded by phoE [b0241] or ompF [b0929] or ompN [b1377] or ompC [b2215].
- Hydrogen cyanide [extracellular space] <=> Hydrogen cyanide [periplasm]. Cyanide transport via diffusion (extracellular to periplasm), encoded by phoE [b0241] or ompF [b0929] or ompN [b1377] or ompC [b2215].
- Cyanate [extracellular space] <=> Cyanate [periplasm]. Cyanate transport via diffusion (extracellular to periplasm), encoded by ompC [b2215] or phoE [b0241] or ompF [b0929] or ompN [b1377].
- D-Cysteine [extracellular space] <=> D-Cysteine [periplasm]. D-cysteine transport via diffusion (extracellular to periplasm), encoded by phoE [b0241] or ompF [b0929] or ompN [b1377] or ompC [b2215].
- L Cystine [extracellular space] <=> L Cystine [periplasm]. L cystine transport via diffusion extracellular to periplasm, encoded by ompF [b0929] or phoE [b0241] or ompN [b1377] or ompC [b2215].
- L-Cysteine [extracellular space] <=> L-Cysteine [periplasm]. L-cysteine transport via diffusion (extracellular to periplasm), encoded by phoE [b0241] or ompF [b0929] or ompN [b1377] or ompC [b2215].
- Cytidine [extracellular space] <=> Cytidine [periplasm]. Cytidine transport via diffusion (extracellular to periplasm), encoded by phoE [b0241] or ompF [b0929] or ompN [b1377] or ompC [b2215].
- D-Alanine [extracellular space] <=> D-Alanine [periplasm]. D-Alanine transport via diffusion (extracellular to periplasm), encoded by phoE [b0241] or ompF [b0929] or ompN [b1377] or ompC [b2215].
- DAMP [extracellular space] <=> DAMP [periplasm]. DAMP transport via diffusion (extracellular to periplasm), encoded by phoE [b0241] or ompF [b0929] or ompN [b1377] or ompC [b2215].
- 1,5-Diaminopentane [extracellular space] <=> 1,5-Diaminopentane [periplasm]. 1,5-Diaminopentane transport via diffusion (extracellular to periplasm), encoded by phoE [b0241] or ompF [b0929] or ompN [b1377] or ompC [b2215].
- Decanoate (n-C10:0) [extracellular space] <=> Decanoate (n-C10:0) [periplasm]. Decanoate transport via diffusion (extracellular to periplasm), encoded by phoE [b0241] or ompF [b0929] or ompN [b1377] or ompC [b2215].
- DCMP [extracellular space] <=> DCMP [periplasm]. DCMP transport via diffusion (extracellular to periplasm), encoded by phoE [b0241] or ompF [b0929] or ompN [b1377] or ompC [b2215].
- 2-Dehydro-3-deoxy-D-gluconate [extracellular space] <=> 2-Dehydro-3-deoxy-D-gluconate [periplasm]. 2-dehydro-3-deoxy-D-gluconate transport via diffusion (extracellular to periplasm), encoded by phoE [b0241] or ompF [b0929] or ompN [b1377] or ompC [b2215].
- DGMP [extracellular space] <=> DGMP [periplasm]. DGMP transport via diffusion (extracellular to periplasm), encoded by phoE [b0241] or ompF [b0929] or ompN [b1377] or ompC [b2215].
- Deoxyguanosine [extracellular space] <=> Deoxyguanosine [periplasm]. Deoxyguanosine transport via diffusion (extracellular to periplasm), encoded by phoE [b0241] or ompF [b0929] or ompN [b1377] or ompC [b2215].
- Dihydroxyacetone [extracellular space] <=> Dihydroxyacetone [periplasm]. Dihydroxyacetone transport via diffusion (extracellular to periplasm), encoded by phoE [b0241] or ompF [b0929] or ompN [b1377] or ompC [b2215].
- DIMP C10H12N4O7P [extracellular space] <=> DIMP C10H12N4O7P [periplasm]. DIMP transport via diffusion (extracellular to periplasm), encoded by phoE [b0241] or ompF [b0929] or ompN [b1377] or ompC [b2215].
- Deoxyinosine [extracellular space] <=> Deoxyinosine [periplasm]. Deoxyinosine transport via diffusion (extracellular to periplasm), encoded by phoE [b0241] or ompF [b0929] or ompN [b1377] or ompC [b2215].
- Dimethyl sulfoxide [extracellular space] <=> Dimethyl sulfoxide [periplasm]. Dimethyl sulfoxide transport via diffusion (extracellular to periplasm), encoded by phoE [b0241] or ompF [b0929] or ompN [b1377] or ompC [b2215].
- Dimethyl sulfide [extracellular space] <=> Dimethyl sulfide [periplasm]. Dimethyl sulfide transport via diffusion (extracellular to periplasm), encoded by phoE [b0241] or ompF [b0929] or ompN [b1377] or ompC [b2215].
- Dopamine [extracellular space] <=> Dopamine [periplasm]. Dopamine transport via diffusion (extracellular to periplasm), encoded by phoE [b0241] or ompF [b0929] or ompN [b1377] or ompC [b2215].
- Doxorubicin [extracellular space] <=> Doxorubicin [periplasm]. Doxorubicin transport via diffusion (extracellular to periplasm), encoded by ompF [b0929] or ompC [b2215] or ompN [b1377] or phoE [b0241].
- D-Serine [extracellular space] <=> D-Serine [periplasm]. D-serine transport via diffusion (extracellular to periplasm), encoded by phoE [b0241] or ompF [b0929] or ompN [b1377] or ompC [b2215].
- DTMP [extracellular space] <=> DTMP [periplasm]. DTMP transport via diffusion (extracellular to periplasm), encoded by phoE [b0241] or ompF [b0929] or ompN [b1377] or ompC [b2215].
- DUMP [extracellular space] <=> DUMP [periplasm]. DUMP transport via diffusion (extracellular to periplasm), encoded by phoE [b0241] or ompF [b0929] or ompN [b1377] or ompC [b2215].
- D-Xylonate [extracellular space] <=> D-Xylonate [periplasm]. D-xylonate transport via diffusion (extracellular), encoded by ompN [b1377] or ompF [b0929] or ompC [b2215].
- D-Lactate [extracellular space] <=> D-Lactate [periplasm]. D-lactate transport via diffusion (extracellular to periplasm), encoded by phoE [b0241] or ompF [b0929] or ompN [b1377] or ompC [b2215].
- Ethanolamine [extracellular space] <=> Ethanolamine [periplasm]. Ethanolamine transport via diffusion (extracellular), encoded by phoE [b0241] or ompF [b0929] or ompN [b1377] or ompC [b2215].
- Ethanesulfonate [extracellular space] <=> Ethanesulfonate [periplasm]. Ethanesulfonate transport via diffusion (extracellular to periplasm), encoded by phoE [b0241] or ompF [b0929] or ompN [b1377] or ompC [b2215].
- Ethanol [extracellular space] <=> Ethanol [periplasm]. Ethanol transport via diffusion (extracellular to periplasm), encoded by phoE [b0241] or ompF [b0929] or ompN [b1377] or ompC [b2215].
- D-Fructose 6-phosphate [extracellular space] <=> D-Fructose 6-phosphate [periplasm]. Fructose 6-phosphate transport via diffusion (extracellular to periplasm), encoded by phoE [b0241] or ompF [b0929] or ompN [b1377] or ompC [b2215].
- Formaldehyde [extracellular space] <=> Formaldehyde [periplasm]. Formaldehyde transport via diffusion (extracellular to periplasm), encoded by phoE [b0241] or ompF [b0929] or ompN [b1377] or ompC [b2215].
- Fe2+ [extracellular space] <=> Fe2+ [periplasm]. Iron (II) transport via diffusion (extracellular to periplasm), encoded by ompN [b1377] or ompC [b2215] or phoE [b0241] or ompF [b0929].
- Iron (Fe3+) [extracellular space] <=> Iron (Fe3+) [periplasm]. Iron (III) transport via diffusion (extracellular to periplasm), encoded by phoE [b0241] or ompF [b0929] or ompN [b1377] or ompC [b2215].
- Formate [extracellular space] <=> Formate [periplasm]. Formate transport via diffusion (extracellular to periplasm), encoded by phoE [b0241] or ompF [b0929] or ompN [b1377] or ompC [b2215].
- Fructoselysine [extracellular space] <=> Fructoselysine [periplasm]. Fructoselysine transporter via diffusion (extracellular), encoded by phoE [b0241] or ompF [b0929] or ompN [b1377] or ompC [b2215].
- D-Fructuronate [extracellular space] <=> D-Fructuronate [periplasm]. D-fructuronate transport via diffusion (extracellular), encoded by phoE [b0241] or ompF [b0929] or ompN [b1377] or ompC [b2215].
- D-Fructose [extracellular space] <=> D-Fructose [periplasm]. D-fructose transport via diffusion (extracellular to periplasm), encoded by phoE [b0241] or ompF [b0929] or ompN [b1377] or ompC [b2215].
- L-Fucose [extracellular space] <=> L-Fucose [periplasm]. L-fucose transport via diffusion (extracellular to periplasm), encoded by phoE [b0241] or ompF [b0929] or ompN [b1377] or ompC [b2215].
- Fumarate [extracellular space] <=> Fumarate [periplasm]. Fumarate transport via diffusion (extracellular to periplasm), encoded by phoE [b0241] or ompF [b0929] or ompN [b1377] or ompC [b2215].
- Fusidic acid [extracellular space] <=> Fusidic acid [periplasm]. Fusidic acid transport via diffusion (extracellular to periplasm), encoded by ompC [b2215] or ompF [b0929] or ompN [b1377] or phoE [b0241].
- Fluoride [periplasm] <=> Fluoride [extracellular space]. Fluoride transport via diffusion, encoded by phoE [b0241] or ompF [b0929] or ompC [b2215] or ompN [b1377].
- D-Glucose 1-phosphate [extracellular space] <=> D-Glucose 1-phosphate [periplasm]. D-glucose 1-phosphate transport via diffusion, encoded by phoE [b0241] or ompF [b0929] or ompN [b1377] or ompC [b2215].
- Sn-Glycero-3-phosphocholine [extracellular space] <=> Sn-Glycero-3-phosphocholine [periplasm]. Glycero-3-phosphocholine transport via diffusion (extracellular to periplasm), encoded by phoE [b0241] or ompF [b0929] or ompN [b1377] or ompC [b2215].
- Sn-Glycero-3-phosphoethanolamine [extracellular space] <=> Sn-Glycero-3-phosphoethanolamine [periplasm]. Glycero-3-phosphoethanolamine transport via diffusion (extracellular to periplasm), encoded by ompF [b0929] or ompN [b1377] or ompC [b2215] or phoE [b0241].
- Glycerophosphoglycerol [extracellular space] <=> Glycerophosphoglycerol [periplasm]. Glycerophoglycerol transport via diffusion (extracellular to periplasm), encoded by phoE [b0241] or ompF [b0929] or ompN [b1377] or ompC [b2215].
- Sn-Glycero-3-phospho-1-inositol [extracellular space] <=> Sn-Glycero-3-phospho-1-inositol [periplasm]. Glycero-3-phospho-1-inositol transport via diffusion (extracellular to periplasm), encoded by phoE [b0241] or ompF [b0929] or ompN [b1377] or ompC [b2215].
- Glycerophosphoserine [extracellular space] <=> Glycerophosphoserine [periplasm]. Glycerophosphserine transport via diffusion (extracellular to periplasm), encoded by phoE [b0241] or ompF [b0929] or ompN [b1377] or ompC [b2215].
- D-Glucose 6-phosphate [extracellular space] <=> D-Glucose 6-phosphate [periplasm]. Glucose 6-phosphate transport via diffusion (extracellular to periplasm), encoded by phoE [b0241] or ompF [b0929] or ompN [b1377] or ompC [b2215].
- Alpha-D-Galactose 1-phosphate [extracellular space] <=> Alpha-D-Galactose 1-phosphate [periplasm]. D-galactose 1-phosphate transport via diffusion (extracellular to periplasm), encoded by phoE [b0241] or ompF [b0929] or ompN [b1377] or ompC [b2215].
- Beta D-Galactose [extracellular space] <=> Beta D-Galactose [periplasm]. Beta D-galactose transport via diffusion (extracellular to periplasm), encoded by ompC [b2215] or phoE [b0241] or ompF [b0929] or ompN [b1377].
- L-Galactonate [extracellular space] <=> L-Galactonate [periplasm]. L-galactonate transport via diffusion (extracellular to periplasm), encoded by ompC [b2215] or ompN [b1377] or ompF [b0929] or phoE [b0241].
- D-Galactonate [extracellular space] <=> D-Galactonate [periplasm]. D-galactonate transport via diffusion (extracellular to periplasm), encoded by phoE [b0241] or ompF [b0929] or ompN [b1377] or ompC [b2215].
- D-Galactarate [extracellular space] <=> D-Galactarate [periplasm]. D-galactarte transport via diffusion (extracellular to periplasm), encoded by phoE [b0241] or ompF [b0929] or ompN [b1377] or ompC [b2215].
- Galactitol [extracellular space] <=> Galactitol [periplasm]. Galactitol transport via diffusion (extracellular to periplasm), encoded by phoE [b0241] or ompF [b0929] or ompN [b1377] or ompC [b2215].
- D-Galacturonate [extracellular space] <=> D-Galacturonate [periplasm]. D-galacturonate transport via diffusion (extracellular to periplasm), encoded by phoE [b0241] or ompF [b0929] or ompN [b1377] or ompC [b2215].
- D-Galactose [extracellular space] <=> D-Galactose [periplasm]. D-galactose transport via diffusion (extracellular to periplasm), encoded by phoE [b0241] or ompF [b0929] or ompN [b1377] or ompC [b2215].
- D-Glucosamine 6-phosphate [extracellular space] <=> D-Glucosamine 6-phosphate [periplasm]. D-glucosamine 6-phosphate transport via diffusion (extracellular to periplasm), encoded by phoE [b0241] or ompF [b0929] or ompN [b1377] or ompC [b2215].
- D-Glucosamine [extracellular space] <=> D-Glucosamine [periplasm]. D-glucosamine transport via diffusion (extracellular to periplasm), encoded by phoE [b0241] or ompF [b0929] or ompN [b1377] or ompC [b2215].
- Gamma-butyrobetaine [extracellular space] <=> Gamma-butyrobetaine [periplasm]. Gamma-butyrobetaine transport via diffusion (extracellular to periplasm), encoded by phoE [b0241] or ompF [b0929] or ompN [b1377] or ompC [b2215].
- GDP [extracellular space] <=> GDP [periplasm]. GDP transport via diffusion (extracellular to periplasm), encoded by ompF [b0929] or ompN [b1377] or ompC [b2215] or phoE [b0241].
- D-Gluconate [extracellular space] <=> D-Gluconate [periplasm]. D-gluconate transport via diffusion (extracellular to periplasm), encoded by phoE [b0241] or ompF [b0929] or ompN [b1377] or ompC [b2215].
- D-Glucarate [extracellular space] <=> D-Glucarate [periplasm]. D-glucarate transport via diffusion (extracellular to periplasm), encoded by phoE [b0241] or ompF [b0929] or ompN [b1377] or ompC [b2215].
- D-Glucuronate 1-phosphate [extracellular space] <=> D-Glucuronate 1-phosphate [periplasm]. D-glucuronate 1-phosphate transport via diffusion (extracellular to periplasm), encoded by phoE [b0241] or ompF [b0929] or ompN [b1377] or ompC [b2215].
- D-Glucuronate [extracellular space] <=> D-Glucuronate [periplasm]. D-glucuronat transport via diffusion (extracellular to periplasm), encoded by phoE [b0241] or ompF [b0929] or ompN [b1377] or ompC [b2215].
- D-Glucose [extracellular space] <=> D-Glucose [periplasm]. Glucose transport via diffusion (extracellular to periplasm), encoded by phoE [b0241] or ompF [b0929] or ompN [b1377] or ompC [b2215].
- L-Glutamine [extracellular space] <=> L-Glutamine [periplasm]. L-glutamine transport via diffusion (extracellular to periplasm), encoded by ompF [b0929] or ompN [b1377] or ompC [b2215] or phoE [b0241].
- L-Glutamate [extracellular space] <=> L-Glutamate [periplasm]. L-glutamate transport via diffusion (extracellular to periplasm), encoded by phoE [b0241] or ompF [b0929] or ompN [b1377] or ompC [b2215].
- D-Glyceraldehyde [extracellular space] <=> D-Glyceraldehyde [periplasm]. Glyceraldehyde transport via diffusion (extracellular to periplasm), encoded by phoE [b0241] or ompF [b0929] or ompN [b1377] or ompC [b2215].
- Glycine betaine [extracellular space] <=> Glycine betaine [periplasm]. Glycine betaine transport via diffusion (extracellular to periplasm), encoded by phoE [b0241] or ompF [b0929] or ompN [b1377] or ompC [b2215].